Pathway figure: Pyroptosis
Paper: Role of Pyroptosis in the Pathogenesis of Osteoarthritis: An Updated Review. Fengrui Yang, et al. J Inflamm Res. 2025;18(NA). PMC12579881, F1
Possible Homo sapiens genes, matched automatically to the figure's text: NFKB1, RELA, RELB, REL, NFKB2, NLRP3, IRF6, STS, PYCARD, IL1A, IL1B, IL18, CASP1, CASP2, CASP4, CASP5, CASP6, CASP8, CASP9, CASP10, CASP12, CASP14, CASP3, CASP7, TMEM121, GSDMD

Caption: Mechanisms of pyroptosis. The red arrow represents the process of caspase-1-dependent pyroptosis. After the preparation is done in the nucleus, NLRP3, pro-IL-1β and pro-IL-18 enter the cytoplasm from the nucleus (shown by the red dotted arrow). Subsequently, they are activated to form active caspase-1, IL-1β and IL-18 in the second step. On the other hand, the Orange arrow indicates non-caspase-1-dependent pyroptosis. In this pathway, pro-caspase-4, −5, −11 are activated by binding to LPS. The active caspase-4, −5, −11 and active caspase-1 act on GSDMD together (shown by the blue arrow), which causes GSDMD to be cleaved and releases the N-terminal structure from the self-inhibitory GSDMD-C domain. Next, the active GSDMD-N binds to the lipids of cytomembrane and forms large oligomeric pores. Consequently, cellular contents such as IL-1β and IL-18 are released, ultimately leading to inflammation
